MNXR120097: reaction in the MetaNetX namespace

Reaction: Ala-Ser-Gly within a protein (MNXM148866) = a 4-methylidene-imidazole-5-one cofactor (MNXM738902) + 2 H2O (WATER)
Mass and charge balanced.

The same reaction in each source database:
- MetaCyc RXN-16450: Ala-Ser-Gly within a protein => a 4-methylidene-imidazole-5-one cofactor + 2 H2O
- ModelSEED rxn43928: Protein-Ala-Ser-Gly = 2 H2O + H+ + 3,5-dihydro-5-methylidene-4H-imidazol-4-one
